IDH3A-IDH3-IDH3G complex
Homo sapiens, CORUM

The allosteric regulation of the alpha-2-beta-gamma heterotetramer is through the gamma subunit not the beta subunit.The gamma subunit plays the regulatory role to activate the holoenzyme, and the beta subunit the structural role to facilitate the assembly of the holoenzyme.

Synonyms: Isocitrate dehydrogenase [NAD] (alpha2-beta-gamma), mitochondrial; IDH3A(2)-IDH3B-IDH3G heterotetramer
Functions: mitochondrion; tricarboxylic acid cycle; isocitrate metabolic process; metal ion binding; NAD binding
Cell line: in vitro
Purification: affinity chromatography technology; molecular sieving
Reference: PMID 28139779

Subunits (3):
- IDH3B (isocitrate dehydrogenase (NAD(+)) 3 non-catalytic subunit beta): Isocitrate dehydrogenase [NAD] subunit beta, mitochondrial; 1 copies
- IDH3G (isocitrate dehydrogenase (NAD(+)) 3 non-catalytic subunit gamma): Isocitrate dehydrogenase [NAD] subunit gamma, mitochondrial; 1 copies
- IDH3A (isocitrate dehydrogenase (NAD(+)) 3 catalytic subunit alpha): Isocitrate dehydrogenase [NAD] subunit alpha, mitochondrial; 2 copies
